Aspartic Acid
Pimephales promelas, Comparative Toxicogenomics Database, MeSH D001224

Effects on cell and tissue processes:
- [N-(1,3-dimethylbutyl)-N'-phenyl-p-phenylenediamine quinone affects amino acid metabolic process] which results in increased abundance of Aspartic Acid, in Liver (PMID 37451416)
